Riboflavin biosynthesis in Corynebacterium urealyticum (strain ATCC 43042 / DSM 7109)

Class: Cofactor biosynthesis

Sub-pathway: riboflavin from 2-hydroxy-3-oxobutyl phosphate and 5-amino-6-(D-ribitylamino)uracil
Step 1 of 2: 6,7-dimethyl-8-ribityllumazine synthase, gene ribH (cu0984), UniProt B1VDP6, EC 2.5.1.78
  (2S)-2-hydroxy-3-oxobutyl phosphate + 5-amino-6-(D-ribitylamino)uracil = 6,7-dimethyl-8-(1-D-ribityl)lumazine + phosphate + 2 H2O + H(+) [RHEA:26152]
  Function: Catalyzes the formation of 6,7-dimethyl-8-ribityllumazine by condensation of 5-amino-6-(D-ribitylamino)uracil with 3,4-dihydroxy-2-butanone 4-phosphate. This is the penultimate step in the biosynthesis of riboflavin.
  Evidence for the pathway: by sequence model
